Organism: Homo sapiens
Assembly: Heteropentamer

Components:
- CHRNB4 processed chain (Neuronal acetylcholine receptor subunit beta-4, UniProt P30926-PRO_0000000389)
- CHRNA4 processed chain (Neuronal acetylcholine receptor subunit alpha-4, UniProt P43681-PRO_0000000351)

Ligands: acetylcholine (CHEBI:15355); nicotine (CHEBI:18723)
Disease: Epilepsy [EFO:0000474]; Susceptibility to nicotine dependence [EFO:0003768]: Long term nicotine use can lead to neural adaptation either through post-translational upregulation of receptors at the plasma membrane, especially the high-affinity alpha4-beta2 type, or desensitisation or permanent inactivation affecting endogenous acetylcholine activation and pre-synaptic dopamine release.
Rhea reactions: RHEA:29463, RHEA:29671, RHEA:34963
ChEMBL targets: CHEMBL1907591
Evidence: biological system reconstruction evidence based on orthology evidence used in manual assertion (ECO:0005544)
References: PMID 10353988, PMID 19481063, PMID 20566638, PMID 19126755, PMID 22309577, PMID 25460185

Complex: Neuronal nicotinic acetylcholine receptor complex, alpha4-beta4
Complex Portal accession: CPX-2203
Also called: neuronal nicotinic acetylcholine-gated cation channel complex; neuronal nicotinic acetylcholine-gated receptor complex; neuronal nicotinic acetylcholine-gated receptor-channel complex; ionotropic acetylcholine receptor complex; neuronal acetylcholine receptor; alpha4-beta4; neuronal nicotinic acetylcholine-gated ion channel complex; neuronal nicotinic cholinergic receptor complex, alpha4-beta4

A ligand-gated ion channel receptor complex that is sensitive to endogenous achetylcholine and exogenous nicotinic agents. Ligand binding causes a conformational change of the receptor resulting in the formation of a pore that is permeable to Na+ and/or Ca2+ (inward) and K+ (outward) thereby depolarising the neuron. Mediates fast, short-lived synaptic transmission of neurotransmitters. Upregulated by pro-inflammatory cytokines, like TNF-alpha.

Properties: Pentamer with probable stoichiometry of 2:3 or 3:2. The alpha subunit always supplies the ‘plus’-side of the ligand binding interface and determines ligand affinity whilst any subunit can supply the ‘minus’-binding side which determines ligand selectivity. At least two ligand binding sides are present. Each subunit has four transmembrane domains and the transmembrane domains 2 line the channel influencing channel conductance and ion selectivity. Signal sequences guide cotranslational assembly in the ER membrane. Palmitoylation of cysteine residues during assembly influence cell-specific expression on the plasma membrane. N-linked, NH2-terminal glycosylation is required for insertion into the plasma membrane. Phosphorylation of the cytoplasmic loop regulates assembly, expression and function. MW ~290 kD for pentamer.

Gene Ontology: nicotinic acetylcholine-gated receptor-channel complex (GO:0005892); acetylcholine-gated cation channel activity (GO:0022848); acetylcholine binding (GO:0042166); membrane depolarization (GO:0051899)